MNXR185383: reaction in the MetaNetX namespace

Reaction: 1-octadecanoyl-2-(9Z-octadecenoyl)-sn-glycero-3-phosphate (MNXM66635) + ACP (MNXM740696) = O-(S-(9Z)-octadecenoylpantetheine-4'-phosphoryl)-L-serine residue (MNXM728702) + 1-octadecanoyl-sn-glycero-3-phosphate (MNXM734212)
Not balanced or not checked.
Compounds:
- 1-octadecanoyl-2-(9Z-octadecenoyl)-sn-glycero-3-phosphate (MNXM66635; chebi:74560), C39H73O8P, charge -2, SMILES CCCCCCCC/C=C\CCCCCCCC(=O)O[C@H](COC(=O)CCCCCCCCCCCCCCCCC)COP(=O)([O-])[O-]
- ACP (MNXM740696; seedM:cpd11493)
- O-(S-(9Z)-octadecenoylpantetheine-4'-phosphoryl)-L-serine residue (MNXM728702; chebi:78783), C32H57N3O9PS*2, charge -1, SMILES [*]N[C@@H](COP(=O)([O-])OCC(C)(C)[C@@H](O)C(=O)NCCC(=O)NCCSC(=O)CCCCCCC/C=C\CCCCCCCC)C([*])=O
- 1-octadecanoyl-sn-glycero-3-phosphate (MNXM734212; chebi:74565), C21H41O7P, charge -2, SMILES CCCCCCCCCCCCCCCCCC(=O)OC[C@@H](O)COP(=O)([O-])[O-]

The same reaction in each source database:
- ModelSEED rxn43809: 2 H+ + 1-octadecanoyl-sn-glycerol 3-phosphate + Oleoyl-ACPs = ACP + 1-stearoyl-2-oleoyl-sn-glycerol 3-phosphate
